Organism: Sclerotinia sclerotiorum (strain ATCC 18683 / 1980 / Ss-1) (White mold) (Whetzelinia sclerotiorum)

Member: tRNA (guanine-N(7)-)-methyltransferase non-catalytic subunit trm82, gene trm82, UniProt A7F9K1
  Location: Nucleus
  Function: Required for the formation of N(7)-methylguanine at position 46 (m7G46) in tRNA. In the complex, it is required to stabilize and induce conformational changes of the catalytic subunit.
  Evidence for the pathway: by sequence model

Pathway: N(7)-methylguanine-tRNA biosynthesis (trna modification) in Sclerotinia sclerotiorum (strain ATCC 18683 / 1980 / Ss-1) (White mold) (Whetzelinia sclerotiorum).
